Organism: Homo sapiens
Source: TFcensus, tissue

Members (42):
ADNP, ARNT2, ASCL1, ATF2, BACH2, BCL11A, CAMTA1, CUX2, DEAF1, DLX2, FOXG1, HEY1, HIC2, HIVEP2, INSM1, LHX2, LHX6, MEF2A, MEF2C, MEIS2, MLLT3, MYCN, MYT1L, NEUROD2, NEUROD6, NFIB, NR2F1, PHF20, PKNOX2, SATB2, SOX11, SOX12, SOX4, SOX9, TCF4, THRA, ZBTB18, ZEB2, ZIC1, ZNF22, ZNF337, ZNF532

Category: fetal.brain